Equation: (S)-methylmalonyl-CoA + pyruvate = propanoyl-CoA + oxaloacetate
Left side:
- (S)-methylmalonyl-CoA [(S)-methylmalonyl-CoA(5−)]: CHEBI:57327; formula C25H35N7O19P3S, charge -5; SMILES C[C@@H](C(=O)[O-])C(=O)SCCNC(=O)CCNC(=O)[C@H](O)C(C)(C)COP(=O)([O-])OP(=O)([O-])OC[C@H]1O[C@@H](n2cnc3c(N)ncnc32)[C@H](O)[C@@H]1OP(=O)([O-])[O-]
- pyruvate: CHEBI:15361; formula C3H3O3, charge -1; SMILES CC(=O)C(=O)[O-]
Right side:
- propanoyl-CoA [propionyl-CoA(4−)]: CHEBI:57392; formula C24H36N7O17P3S, charge -4; SMILES CCC(=O)SCCNC(=O)CCNC(=O)[C@H](O)C(C)(C)COP(=O)([O-])OP(=O)([O-])OC[C@H]1O[C@@H](n2cnc3c(N)ncnc32)[C@H](O)[C@@H]1OP(=O)([O-])[O-]
- oxaloacetate [oxaloacetate(2−)]: CHEBI:16452; formula C4H2O5, charge -2; SMILES O=C([O-])CC(=O)C(=O)[O-]
Reaction SMILES (left to right): C[C@@H](C(=O)[O-])C(=O)SCCNC(=O)CCNC(=O)[C@H](O)C(C)(C)COP(=O)([O-])OP(=O)([O-])OC[C@H]1O[C@@H](N2C=NC3=C2N=CN=C3N)[C@H](O)[C@@H]1OP(=O)([O-])[O-].CC(=O)C(=O)[O-]>>CCC(=O)SCCNC(=O)CCNC(=O)[C@H](O)C(C)(C)COP(=O)([O-])OP(=O)([O-])OC[C@H]1O[C@@H](N2C=NC3=C2N=CN=C3N)[C@H](O)[C@@H]1OP(=O)([O-])[O-].O=C([O-])CC(=O)C(=O)[O-]
Status: approved, chemically balanced.

Enzymes curated in Swiss-Prot (3 proteins, 1 organisms):
- Propionibacterium freudenreichii subsp. shermanii: (P02904); (Q70AC7); (Q8GBW6; experimental; PMID:8366018)

Literature: PMID:15814455, PMID:3893281, PMID:15188046, PMID:17134979, PMID:16590594

Enzyme classification: EC 2.1.3.1, methylmalonyl-CoA carboxytransferase
Gene Ontology function: GO:0047154 methylmalonyl-CoA carboxytransferase activity
Cross-references: MetaCyc 2.1.3.1-RXN; KEGG R00930
Rhea entry RHEA:20764.
